Possible Homo sapiens genes, matched automatically to the figure's text: CENPM, ACTA1, ACTA2, ACTB, ACTC1, ACTG1, ACTG2, CDC42, PIK3R1, PIK3R2, ARHGEF7, CBFA2T2, PPP1R13B, PPP1R12C, PIK3CA, PIK3CB, PIK3CD, PIK3CG, PIK3R3, PIK3R4, PIK3R5, PIK3R6, CUX1, SART3

Caption: Summary of the proposed mechanism for statin inhibition of host cell invasion by Staphylococcus aureus, a leading etiologic agent in infection of cardiac and prosthetic device infections. (A): Statins inhibit 3-hydroxy-3-methyl-glutaryl-coenzyme A (HMG-CoA)-reductase at the early, rate-limiting step of the cholesterol biosynthesis pathway, decreasing cholesterol levels as well as decreasing the formation of intermediates within the cholesterol biosynthesis pathway. (B): Infection by S. aureus in the absence of statins (Step #1) proceeds through fibronectin-binding proteins expressed on the cell surface of invasive strains, engaging host fibronectin at the host alpha5/beta1 integrin receptor (#2) []. Engagement stimulates CDC42 activation [] at the host cell membrane where CDC42 is anchored via long, hydrophobic prenyl groups []. Activated CDC42 couples to membrane-localized phosphoinositide 3-kinase (PI3K), initiating cell signaling cascades that include PI3K phosphorylation of phosphoinositide 1,2-bisphosphate (#3) [], potentially dislodging alpha-actinin from actin stress fibers [] and stimulating endocytic uptake of the bacterial/fibronectin/receptor complex []. This uptake provides invasive strains with an intracellular niche for entering dormancy [,] or for active replication that leads to host cell lysis and reinfection of adjacent cells []. Infected immune cells serve as a “Trojan Horse” for the transport and establishment of secondary infection at distal sites [] such as cardiac devices and hip and knee replacements. In the presence of statins (#4) that inhibit the early, rate-limiting step of the cholesterol biosynthesis pathway [], long, hydrophobic prenyl intermediates become less abundant for membrane anchoring of CaaX-domain-containing proteins, including the small GTPase CDC42 []. Sequestration of CDC42 within the cytosol decreases access to downstream mediators, including PI3K (#5). Intracellular infection decreases in part through decreased fibronectin binding at the host cell membrane [], decreased integrin receptor complex formation [], and decreased actin reorganization [].
Paper: Innovations in Evaluating Statin Benefit and Efficacy in Staphylococcus aureus Intracellular Infection Management. Erik T. Nesson, et al. Int J Mol Sci. 2022 Nov;23(21):13006. PMC9657138, S1
Pathway figure: Innovations in Evaluating Statin Benefit and Efficacy in Staphylococcus aureus Intracellular Infection Management
